Organism: Lacticaseibacillus paracasei (strain ATCC 334 / BCRC 17002 / CCUG 31169 / CIP 107868 / KCTC 3260 / NRRL B-441) (Lactobacillus paracasei)

Member: Dihydroorotate dehydrogenase A (fumarate), gene pyrD (LSEI_1451), UniProt Q038Z3, EC 1.3.98.1
  (S)-dihydroorotate + fumarate = orotate + succinate [RHEA:30059]
  Cofactors: FMN
  Location: Cytoplasm
  Function: Catalyzes the conversion of dihydroorotate to orotate with fumarate as the electron acceptor.

Sub-pathway: (S)-dihydroorotate from bicarbonate
Step 1 of 3: Carbamoyl phosphate synthase large chain, gene carB (LSEI_1452), UniProt Q038Z2, EC 6.3.4.16, 6.3.5.5
  hydrogencarbonate + L-glutamine + 2 ATP + H2O = carbamoyl phosphate + L-glutamate + 2 ADP + phosphate + 2 H(+) [RHEA:18633]
  hydrogencarbonate + NH4(+) + 2 ATP = carbamoyl phosphate + 2 ADP + phosphate + 2 H(+) [RHEA:18029]
  Cofactors: Mg(2+), Mn(2+)
  Evidence for the pathway: by sequence model
Step 2 of 3: Aspartate carbamoyltransferase catalytic subunit, gene pyrB (LSEI_1455), UniProt Q038Y9, EC 2.1.3.2
  carbamoyl phosphate + L-aspartate = N-carbamoyl-L-aspartate + phosphate + H(+) [RHEA:20013]
  Function: Catalyzes the condensation of carbamoyl phosphate and aspartate to form carbamoyl aspartate and inorganic phosphate, the committed step in the de novo pyrimidine nucleotide biosynthesis pathway.
  Evidence for the pathway: by sequence model

Pathway: UMP biosynthesis via de novo pathway (pyrimidine metabolism) in Lacticaseibacillus paracasei (strain ATCC 334 / BCRC 17002 / CCUG 31169 / CIP 107868 / KCTC 3260 / NRRL B-441) (Lactobacillus paracasei).
